IL17
Rostock disease maps (immune cells, liver, lysosome). Organism: Homo sapiens.

Reactions and influences:
- IL21 [DC / NKT / macrophage / CD4+ T cell] => IL21 (transport; PMID 24751819, 31795299)
- IL21 => IL21 (transport; PMID 24751819, 31795299)
- IL21 + IL21R [Th17 cell] => IL21:IL21R {active} [Th17 cell] (association; PMID 23325835)
- IL21 activates regulation of t-helper 1 cell activation (By enhancing IFNG production.; PMID 12244150)
- IL21 activates th17 response (PMID 17581589, 17581537)
- IL21:IL21R {active} [Th17 cell] activates receptor signaling pathway via jak-stat [Th17 cell] (PMID 25088225)
- STAT3 {active} [Th17 cell] => STAT3 {active} [Th17 cell] (requires receptor signaling pathway via jak-stat [Th17 cell]; PMID 23325835)
- IL23R mRNA [Th17 cell nucleus] => IL23R (catalysed by STAT3 {active} [Th17 cell]; PMID 21138378)
- RORC mRNA [Th17 cell nucleus] => RORC [Th17 cell] (catalysed by STAT3 {active} [Th17 cell] and SMAD4:SMAD2:SMAD3 {active} [Th17 cell]; inhibited by FOXP3 [Th17 cell]; PMID 23021777)
- IL17A mRNA [Th17 cell nucleus] => IL17A (catalysed by STAT3 {active} [Th17 cell] and RORC [Th17 cell] and RORA [Th17 cell]; PMID 23021777)
- IL21 mRNA [Th17 cell nucleus] => IL21 (catalysed by STAT3 {active} [Th17 cell] and RORC [Th17 cell] and RORA [Th17 cell]; PMID 23021777)
- IL17F mRNA [Th17 cell nucleus] => IL17F (catalysed by STAT3 {active} [Th17 cell] and RORC [Th17 cell] and RORA [Th17 cell]; PMID 23021777)
- RORA mRNA [Th17 cell nucleus] => RORA [Th17 cell] (catalysed by STAT3 {active} [Th17 cell] and SMAD4:SMAD2:SMAD3 {active} [Th17 cell]; inhibited by FOXP3 [Th17 cell]; PMID 23325835)
- HIF1A mRNA [Th17 cell nucleus] => HIF1A [Th17 cell] (catalysed by STAT3 {active} [Th17 cell]; PMID 23325835)
- IL17A => IL17A (transport; PMID 23021777)
- IL17A + IL17RA [Cell] => IL17A:IL17RA [Cell] (association; PMID 24011563)
- IL17A activates induce tumor cell proliferation (PMID 25123277)
- IL17A activates induce autoimmune diseases (Excell of IL-17 is involved in a growing list of autoimmune and chronic inflammatory diseases such as rheumatoid arthritis, psoriasis, psoriatic arthritis, multiples sclerosis, or Crohn' disease; PMID 30891627, 19710487, 32226427)
- IL17A activates inflammation in nafld (In line with this, studies on IL-17A and IL-17F knock-out mice revealed that not only IL-17A but also IL-17F contributes to inflammation in NAFLD.; PMID 33768700)
- IL17A activates progression from simple steatosis to steatohepatitis (Likewise, IL-17(A)-secreting Th17 cells may promote the progression from simple steatosis to steatohepatitis.; PMID 33768700)
- IL17A:IL17RA [Cell] + IL17RC [Cell] => il17a:il17ra:il17rc (IL17RA:IL17B:IL17RC) [Cell] (association; PMID 18684971)
- il17a:il17ra:il17rc (IL17RA:IL17B:IL17RC) [Cell] triggers pro-inflammatory mediators [DC / NKT / macrophage / CD4+ T cell] (PMID 29615652, 16551245, 25561899, 31795299)
- il17a:il17ra:il17rc (IL17RA:IL17B:IL17RC) [Cell] activates proinflammatory cytokines (IL6:TNF:IL1A)
- il17a:il17ra:il17rc (IL17RA:IL17B:IL17RC) [Cell] activates proinflammatory chemokines (CXCL8:CCL20) (PMID 21479174)
- proinflammatory cytokines (IL6:TNF:IL1A) activates neurotphils and monocytes chemotaxis
- proinflammatory chemokines (CXCL8:CCL20) activates neurotphils and monocytes chemotaxis (PMID 25374568)
- proinflammatory chemokines (CXCL8:CCL20) activates th17 response (PMID 25374568)
- proinflammatory chemokines (CXCL8:CCL20) activates proinflammatory cytokines (IL6:TNF:IL1A)
- IL21 => IL21 (transport; PMID 23021777)
- IL17F => IL17F (transport; PMID 23021777)
- IL17F activates induce tumor cell proliferation (PMID 25123277)
- IL17F activates inflammation in nafld (In line with this, studies on IL-17A and IL-17F knock-out mice revealed that not only IL-17A but also IL-17F contributes to inflammation in NAFLD.; PMID 33768700)
- FOXP3 mRNA [Th17 cell nucleus] => FOXP3 [Th17 cell] (catalysed by SMAD4:SMAD2:SMAD3 {active} [Th17 cell]; inhibited by HIF1A [Th17 cell]; PMID 23325835)
- FOXP3 [Th17 cell] activates treg response (PMID 23325835)
- IL17C + IL17RA:IL17RE [Cell] => IL17C:IL17RA:IL17RE [Cell] (association)
- IL17C:IL17RA:IL17RE [Cell] activates Act1:Traf6 [Cell]
- Act1:Traf6 [Cell] activates proinflammatory cytokines (IL6:TNFα:IFNγ:IL1β)
- proinflammatory cytokines (IL6:TNFα:IFNγ:IL1β) activates inflammation in nafld
- IL6 [DC / NKT / macrophage / CD4+ T cell] => IL6 (transport; PMID 31795299)
- IL6 + IL6R [Th17 cell] => IL6:IL6R {active} [Th17 cell] (association; PMID 23325835, 28069291)
- IL6 activates th17 response (PMID 19535626)
- IL6:IL6R {active} [Th17 cell] activates receptor signaling pathway via jak-stat [Th17 cell] (PMID 23325835, 24430672)
- ursolic acid [Th17 cell] inhibits RORC [Th17 cell] (PMID 21566134)
- ursolic acid [Th17 cell] inhibits RORA [Th17 cell] (PMID 21566134)
- digoxin [Th17 cell] inhibits RORC [Th17 cell] (PMID 21441909)
- IL27 [DC / NKT / macrophage / CD4+ T cell] => IL27 (transport; PMID 25561899)
- IL27 inhibits th17 response (PMID 25561899)
- IL17B + IL17RB [Cell] => IL17B:IL17RB [Cell] (association)
- IL17B:IL17RB [Cell] activates Act1:Traf6 [Cell]
- IL17RB:IL17RA [Cell] + IL17E => IL17E:IL17RA:IL17RB [Cell] (association)
- IL17E:IL17RA:IL17RB [Cell] activates TRADD [Cell]
- TRADD [Cell] activates FADD [Cell]
- FADD [Cell] activates apoptosis [Cell]
- IL23 + IL23R:IL12RB1 [Th17 cell] => IL12RB1:IL23R:IL23 {active} [Th17 cell] (association; PMID 23325835)
- IL12RB1:IL23R:IL23 {active} [Th17 cell] activates receptor signaling pathway via jak-stat [Th17 cell] (PMID 23325835)
- IL23 [DC / NKT / macrophage / CD4+ T cell] => IL23 (transport; PMID 29615652)
- IL23 activates th17 response (PMID 19503799)
- Th17 proteins (IL17A:IL21:IL17F) {family} [Th17 cell] activates th17 response [Th17 cell]
- ixekizumab inhibits IL17A (PMID 32050819)
- brodalumab [Cell] inhibits IL17RA [Cell] (PMID 29261896)
- secukinumab inhibits IL17A (PMID 26699169)
- SMAD2:SMAD3 [Th17 cell] + SMAD4 [Th17 cell] => SMAD4:SMAD2:SMAD3 {active} [Th17 cell] (association; PMID 29682722, 26194464)
- TGFB1 + TGFBR1 [Th17 cell] => TGFBR1:TGFB1 {active} [Th17 cell] (association; PMID 29682722, 26194464)
- SMAD2:SMAD3 [Th17 cell] => SMAD2:SMAD3 [Th17 cell] (catalysed by TGFBR1:TGFB1 {active} [Th17 cell]; PMID 29682722, 26194464)
- TGFB1 [DC / NKT / macrophage / CD4+ T cell] => TGFB1 (transport; PMID 16551245)
- TGFB1 activates th17 response (PMID 19535626)

Genes: IL17A, IL21, IL17F, IL6, SMAD2, SMAD3, IL23R, IL12RB1, IL17RA, IL21R, TGFBR1, TGFB1, SMAD4, IL6R, IL17RC, IL17B, IL17RB, IL17RE, IL17C, TNF, IL1A, IL25, IL27, FOXP3, RORA, RORC, STAT3, HIF1A, TRADD, FADD

Small molecules and drugs: CXCL8, CCL20, ixekizumab, digoxin, brodalumab, secukinumab, ursolic acid

Outcomes and processes: pro-inflammatory mediators, receptor signaling pathway via jak-stat, regulation of t-helper 1 cell activation, neurotphils and monocytes chemotaxis, induce tumor cell proliferation, induce autoimmune diseases, progression from simple steatosis to steatohepatitis, inflammation in nafld, apoptosis, th17 response, treg response